Organism: Pseudomonas aeruginosa PAO1
Location: Cytoplasmic
Specific function: iron-sulfur cluster binding, catalytic activity

Protein: probable radical activating enzyme (PA0975)